Participants:
- 4-hydroxy-L-threonine [4-hydroxy-L-threonine zwitterion]: CHEBI:60904; formula C4H9NO4, charge 0; SMILES [NH3+][C@H](C(=O)[O-])[C@H](O)CO
- ATP [ATP(4−)]: CHEBI:30616; formula C10H12N5O13P3, charge -4; SMILES Nc1ncnc2c1ncn2[C@@H]1O[C@H](COP(=O)([O-])OP(=O)([O-])OP(=O)([O-])[O-])[C@@H](O)[C@H]1O
- 4-(phosphooxy)-L-threonine [4-(phosphonatooxy)-L-threonine(2−)]: CHEBI:58452; formula C4H8NO7P, charge -2; SMILES [NH3+][C@H](C(=O)[O-])[C@H](O)COP(=O)([O-])[O-]
- ADP [ADP(3−)]: CHEBI:456216; formula C10H12N5O10P2, charge -3; SMILES Nc1ncnc2c1ncn2[C@@H]1O[C@H](COP(=O)([O-])OP(=O)([O-])[O-])[C@@H](O)[C@H]1O
- H(+) [hydron]: CHEBI:15378; formula H, charge 1; SMILES [H+]
Reaction SMILES (left to right): [NH3+][C@H](C(=O)[O-])[C@H](O)CO.NC1=NC=NC2=C1N=CN2[C@@H]1O[C@H](COP(=O)([O-])OP(=O)([O-])OP(=O)([O-])[O-])[C@@H](O)[C@H]1O>>[NH3+][C@H](C(=O)[O-])[C@H](O)COP(=O)([O-])[O-].NC1=NC=NC2=C1N=CN2[C@@H]1O[C@H](COP(=O)([O-])OP(=O)([O-])[O-])[C@@H](O)[C@H]1O.[H+]
Status: approved, chemically balanced.

Literature: PMID:21119630

These participants make up RHEA:28787: 4-hydroxy-L-threonine + ATP = 4-(phosphooxy)-L-threonine + ADP + H(+)
Cross-references: EcoCyc RXN0-6564; MetaCyc RXN0-6564
